MNXR192918: reaction in the MetaNetX namespace

Reaction: 4alpha-formyl-5alpha-cholest-7-en-3beta-ol (MNXM1132200) + 2 an oxidized b-type cytochrome (MNXM726594) + 2 H2O (WATER) = 2 a reduced b-type cytochrome (MNXM726611) + O2 (MNXM735438) + 4alpha-hydroxymethyl-5alpha-cholest-7-en-3beta-ol (MNXM748167)
Not balanced or not checked.

The same reaction in each source database:
- MetaCyc RXN-21163: 4alpha-methylhydroxy-5alpha-cholest-7-en-3beta-ol + 2 a ferrocytochrome b5 + dioxygen + 2 H+ => 4alpha-formyl-5alpha-cholest-7-en-3beta-ol + 2 a ferricytochrome b5 + 2 H2O
